MNXR170219: reaction in the MetaNetX namespace

Reaction: cytidine(48) in tRNA precursor (MNXM1090740) + S-adenosyl-L-methionine (MNXM1363767) = 5-methylcytidine(48) in tRNA precursor (MNXM1090741) + S-adenosyl-L-homocysteine (MNXM1102167)
Not balanced or not checked.
Compounds:
- cytidine(48) in tRNA precursor (MNXM1090740; rheaG:13806)
- S-adenosyl-L-methionine (MNXM1363767; chebi:59789), C15H23N6O5S, charge 1, SMILES C[S+](CC[C@H]([NH3+])C(=O)[O-])C[C@H]1O[C@@H](N2C=NC3=C2N=CN=C3N)[C@H](O)[C@@H]1O
- 5-methylcytidine(48) in tRNA precursor (MNXM1090741; rheaG:13807)
- S-adenosyl-L-homocysteine (MNXM1102167; chebi:57856), C14H20N6O5S, charge 0, SMILES NC1=NC=NC2=C1N=CN2[C@@H]1O[C@H](CSCC[C@H]([NH3+])C(=O)[O-])[C@@H](O)[C@H]1O

The same reaction in each source database:
- Rhea 54136: cytidine(48) in tRNA precursor + S-adenosyl-L-methionine = 5-methylcytidine(48) in tRNA precursor + S-adenosyl-L-homocysteine + H(+)
